Compound: 4-Nitro-6-oxohepta-2,4-dienedioate
KEGG compound C20367

[Properties]
  Formula: C7H5NO7
  Exact mass: 215.0066
  Mol weight: 215.12

[Reactions]
  5-Nitrosalicylate + Oxygen <=> 4-Nitro-6-oxohepta-2,4-dienedioate (R10110, EC 1.13.11.64)
  4-Nitro-6-oxohepta-2,4-dienedioate <=> 2-Oxo-3-(5-oxofuran-2-ylidene)propanoate + Nitrite (R10111, EC 1.13.11.64)

[Cross-references]
  PubChem: 163312105
